Relations of Homo sapiens PIK3CG in Comparative Toxicogenomics Database, through Pathway Commons
Gene-to-gene relations here were derived automatically, often by joining two papers through a shared chemical. They need not mean that one gene acts on the other.

PIK3CG has its state changed by CXCL8 [PMID 25435355, 28238931]; HSPA1A [PMID 25435355, 31730894].
PIK3CG is affected by 2,3,7,8-tetrachlorodibenzodioxine [PMID 11007951]; 5-aza-2'-deoxycytidine [PMID 17785578]; Arsenic Trioxide [PMID 34042274]; CGP 52608 [PMID 28238834]; LY294002 [PMID 15020266, 16179367, 16794257, 20129775]; N(alpha)-methyl-L-tryptophan [PMID 31054353]; Resveratrol [PMID 17550345]; aflatoxin B1 [PMID 27153756]; all-trans-retinoic acid [PMID 15498508, 16054129, 19176369, 33167477]; benzo[a]pyrene [PMID 25435355, 26314263, 27901495, 32234424]; cadmium atom [PMID 24376830]; cobalt dichloride [PMID 26314263]; cordycepin; cycloheximide [PMID 11007951]; cyhalothrin; formaldehyde [PMID 23649840]; metformin [PMID 32589349]; methylmercury(1+) [PMID 26314263]; nickel atom [PMID 25583101]; ochratoxin A [PMID 26314263]; pioglitazone [PMID 32589349]; quercetin [PMID 16794257, 19814731]; silver molecular entity [PMID 36073799]; sodium arsenite [PMID 24516582, 28589171, 37682722]; tamibarotene [PMID 15020266, 15498508].
PIK3CG is affected by tributylstannane [PMID 26314263]; valproic acid [PMID 29154799].
PIK3CG is in a complex with RORA.